dolichyl-phosphate beta-D-mannosyltransferase
Rhea reaction RHEA:21184

Enzyme classification: EC 2.4.1.83, dolichyl-phosphate beta-D-mannosyltransferase
Equation: a di-trans,poly-cis-dolichyl phosphate + GDP-alpha-D-mannose = a di-trans,poly-cis-dolichyl beta-D-mannosyl phosphate + GDP
Left side:
- a di-trans,poly-cis-dolichyl phosphate: POLYMER:19498; formula C20H35O4P(C5H8)n-1, charge (-2)(0)n-1; polymer of CHEBI:57683
- GDP-alpha-D-mannose [GDP-α-D-mannose(2−)]: CHEBI:57527; formula C16H23N5O16P2, charge -2; SMILES Nc1nc2c(ncn2[C@@H]2O[C@H](COP(=O)([O-])OP(=O)([O-])O[C@H]3O[C@H](CO)[C@@H](O)[C@H](O)[C@@H]3O)[C@@H](O)[C@H]2O)c(=O)[nH]1
Right side:
- a di-trans,poly-cis-dolichyl beta-D-mannosyl phosphate: POLYMER:19501; formula C26H46O9P(C5H8)n-1, charge (-1)(0)n-1; polymer of CHEBI:58211
- GDP [GDP(3−)]: CHEBI:58189; formula C10H12N5O11P2, charge -3; SMILES Nc1nc2c(ncn2[C@@H]2O[C@H](COP(=O)([O-])OP(=O)([O-])[O-])[C@@H](O)[C@H]2O)c(=O)[nH]1
Status: approved, chemically balanced.
Gene Ontology function: GO:0004582 dolichyl-phosphate beta-D-mannosyltransferase activity
Cross-references: MetaCyc 2.4.1.83-RXN; KEGG R01009

Enzymes curated in Swiss-Prot (16 proteins, 16 organisms):
- Arabidopsis thaliana (Mouse-ear cress): DPMS1, Dolichol-phosphate mannosyltransferase subunit 1 (Q9LM93; experimental; PMID:21558543)
- Leishmania mexicana: dpms, Dolichol-phosphate mannosyltransferase (O96795; physiological direction left-to-right; experimental; PMID:11689705)
- Mycobacterium tuberculosis (strain ATCC 25618 / H37Rv): ppm1, Bifunctional apolipoprotein N-acyltransferase/polyprenol monophosphomannose synthase (O53493; experimental; PMID:11931640)
- Mycolicibacterium smegmatis (strain ATCC 700084 / mc(2)155) (Mycobacterium smegmatis): ppm1, Polyprenol monophosphomannose synthase (A0QZ12; experimental; PMID:12427759)
- Pyrococcus furiosus (strain ATCC 43587 / DSM 3638 / JCM 8422 / Vc1): PF0058, Dolichol-phosphate mannosyltransferase (Q8U4M3; experimental; PMID:28743912)
- Saccharomyces cerevisiae (strain ATCC 204508 / S288c) (Baker's yeast): DPM1, Dolichol-phosphate mannosyltransferase (P14020; physiological direction left-to-right; experimental; PMID:15548536, PMID:3053713, PMID:35028934)
- Bos taurus (Bovine): DPM1, Dolichol-phosphate mannosyltransferase subunit 1 (Q1JQ93; by similarity)
- Cricetulus griseus (Chinese hamster) (Cricetulus barabensis griseus): DPM1, Dolichol-phosphate mannosyltransferase subunit 1 (Q9WU83; by similarity)
- Dictyostelium discoideum (Social amoeba): dpm1, Dolichol-phosphate mannosyltransferase subunit 1 (Q54LP3; by similarity)
- Drosophila melanogaster (Fruit fly): Dpm1, Dolichol-phosphate mannosyltransferase subunit 1 (Q9VIU7; by similarity)
- Homo sapiens (Human): DPM1, Dolichol-phosphate mannosyltransferase subunit 1 (O60762; physiological direction left-to-right; curator inference; PMID:10835346)
- Mus musculus (Mouse): Dpm1, Dolichol-phosphate mannosyltransferase subunit 1 (O70152; curator inference; PMID:9535917)
- Mycobacterium bovis (strain BCG / Pasteur 1173P2): lnt, Bifunctional apolipoprotein N-acyltransferase/polyprenol monophosphomannose synthase (A0A0H3M5A8; by similarity)
- Mycosarcoma maydis (Corn smut fungus) (Ustilago maydis): DPM1, Dolichol-phosphate mannosyltransferase (P54856; by similarity)
- Schizosaccharomyces pombe (strain 972 / ATCC 24843) (Fission yeast): dpm1, Dolichol-phosphate mannosyltransferase (O14466; by similarity)
- Sus scrofa (Pig): DPM1, Dolichol-phosphate mannosyltransferase subunit 1 (A5GFZ5; by similarity)

Literature: PMID:4052454, PMID:15548536, PMID:6989607, PMID:2659345, PMID:11931640
